MNXR160729: Phosphatidylinositol-4-phosphate 5-kinase (20:5(5Z,8Z,11Z,14Z,17Z)/16:0)

Reaction: 1-Phosphatidyl-1D-myo-inositol 4,5-bisphosphate(20:5(5Z,8Z,11Z,14Z,17Z)/16:0) + ADP = 1-Phosphatidyl-1D-myo-inositol 4-phosphate(20:5(5Z,8Z,11Z,14Z,17Z)/16:0) + ATP
Not balanced or not checked.

The same reaction in each source database:
- BiGG PI4P5K_EPA_PALM_c (Phosphatidylinositol-4-phosphate 5-kinase (20:5(5Z,8Z,11Z,14Z,17Z)/16:0)): ADP C10H12N5O10P2 + H+ + 1-Phosphatidyl-1D-myo-inositol 4,5-bisphosphate(20:5(5Z,8Z,11Z,14Z,17Z)/16:0) = ATP C10H12N5O13P3 + 1-Phosphatidyl-1D-myo-inositol 4-phosphate(20:5(5Z,8Z,11Z,14Z,17Z)/16:0)
